Ortholog: Straboviridae homing endonuclease
KEGG ortholog K27654

Functional classification
  KEGG Orthology (KO) > Not Included in Pathway or Brite > Unclassified: genetic information processing > Viral proteins
